MNXR198810: L-glutamate:coenzyme gamma-F420-2 (ADP-forming)

Reaction: coenzyme gamma-F420-2 + ATP + L-glutamate = coenzyme alpha-F420-3 + ADP + phosphate
Mass and charge balanced.
Compounds:
- coenzyme gamma-F420-2 (MNXM1364225; chebi:16848), C29H36N5O18P, charge 0, SMILES C[C@H](OP(=O)(O)OC[C@@H](O)[C@@H](O)[C@@H](O)CN1C2=CC(O)=CC=C2C=C2C(=O)NC(=O)N=C21)C(=O)N[C@@H](CCC(=O)N[C@@H](CCC(=O)O)C(=O)O)C(=O)O
- ATP (MNXM3; chebi:30616), C10H12N5O13P3, charge -4, SMILES NC1=NC=NC2=C1N=CN2[C@@H]1O[C@H](COP(=O)([O-])OP(=O)([O-])OP(=O)([O-])[O-])[C@@H](O)[C@H]1O
- L-glutamate (MNXM741173; chebi:29985), C5H8NO4, charge -1, SMILES [NH3+][C@@H](CCC(=O)[O-])C(=O)[O-]
- coenzyme alpha-F420-3 (MNXM1364264; chebi:59537), C34H43N6O21P, charge 0, SMILES C[C@H](OP(=O)(O)OC[C@@H](O)[C@@H](O)[C@@H](O)CN1C2=CC(O)=CC=C2C=C2C(=O)NC(=O)N=C21)C(=O)N[C@@H](CCC(=O)N[C@@H](CCC(=O)N[C@@H](CCC(=O)O)C(=O)O)C(=O)O)C(=O)O
- ADP (MNXM40333; chebi:456216), C10H12N5O10P2, charge -3, SMILES NC1=NC=NC2=C1N=CN2[C@@H]1O[C@H](COP(=O)([O-])OP(=O)([O-])[O-])[C@@H](O)[C@H]1O
- phosphate (MNXM9; chebi:43474), HO4P, charge -2, SMILES [H]OP(=O)([O-])[O-]
EC numbers: 6.3.2.32 (coenzyme gamma-F420-2:alpha-L-glutamate ligase)

The same reaction in each source database:
- KEGG R09401 (L-glutamate:coenzyme gamma-F420-2 (ADP-forming)): ATP + Coenzyme F420 + L-Glutamate <=> ADP + Coenzyme F420-3 + Orthophosphate
- SABIO-RK 13148: ATP + L-Glutamate + Coenzyme gamma-F420-2 = ADP + Phosphate + Coenzyme alpha-F420-3
- ModelSEED rxn16238 (L-glutamate:coenzyme gamma-F420-2 (ADP-forming); R09401): ATP + L-Glutamate + Coenzyme F420 = ADP + Phosphate + H+ + Coenzyme F420-3
